MNXR207212: reaction in the MetaNetX namespace

Reaction: L-citrulline (MNXM1582139) [side 1] + L-cysteine (MNXM738068) [side 2] = L-citrulline (MNXM1582139) [side 2] + L-cysteine (MNXM738068) [side 1]
Mass and charge balanced. Transport between compartments.
Compounds:
- L-citrulline (MNXM1582139; vmhM:citr_L), C6H13N3O3, charge 0, SMILES NC(=O)NCCC[C@H]([NH3+])C(=O)[O-]
- L-cysteine (MNXM738068; chebi:35235), C3H7NO2S, charge 0, SMILES [NH3+][C@@H](CS)C(=O)[O-]

The same reaction in each source database:
- VMH r2064: L-cysteine [cytosol] + L-citrulline [extracellular] => L-cysteine [extracellular] + L-citrulline [cytosol]
